Heme catabolic pathway
Biliverdin reductase and bilirubin in hepatic disease. Lauren Weaver, et al. Am J Physiol Gastrointest Liver Physiol. 2018 Jun 1;314(6):G668-G676. PMC6032063, F1

Heme catabolic pathway. Heme contains a porphyrin ring and a central iron atom. In heme degradation, heme oxygenase breaks open the porphyrin ring with NADPH and oxygen (O2) resulting in the release of iron (Fe), carbon monoxide (CO), and biliverdin. Biliverdin is reduced by biliverdin reductase to bilirubin. Reactive oxygen species (ROS) can recycle bilirubin back to biliverdin. In the liver, bilirubin is conjugated with glucuronic acid by UDP-glucuronosyltransferase 1A1 (UGT1A1) and excreted into the bile.
